Maintenance of HSPC proliferation enabled by csf1rb Drer
Organism: Danio rerio
Type: Gene Ontology causal activity model
Gene products: csf1rb

Activities:
1. activity of csf1rb [mutant phenotype: PMID 35876681]
   is causally upstream of or within hematopoietic stem cell proliferation [mutant phenotype: PMID 35876681]